One subsystem of iZ_1308, a genome-scale metabolic model of Escherichia coli O157:H7 str. EDL933: 2 reactions and 4 genes.

1. Penicillin transport via outer membrane porin
   Penicillin G [extracellular space] <-> Penicillin G [periplasm]
   Genes: phoE [Z0302] or ompF [Z1276] or Z2333 or ompC [Z3473]

2. 6 aminopenicillanic acid transport via outer membrane porin
   6 Aminopenicillanic acid [extracellular space] <-> 6 Aminopenicillanic acid [periplasm]
   Genes: phoE [Z0302] or ompF [Z1276] or Z2333 or ompC [Z3473]

Subsystem: penicillin breakdown